Organism: Bifidobacterium adolescentis (strain ATCC 15703 / DSM 20083 / NCTC 11814 / E194a)

Sub-pathway: isopentenyl diphosphate from 1-deoxy-D-xylulose 5-phosphate
Step 3 of 6: 4-diphosphocytidyl-2-C-methyl-D-erythritol kinase, gene ispE (BAD_1616), UniProt A1A3W4, EC 2.7.1.148
  4-CDP-2-C-methyl-D-erythritol + ATP = 4-CDP-2-C-methyl-D-erythritol 2-phosphate + ADP + H(+) [RHEA:18437]
  Function: Catalyzes the phosphorylation of the position 2 hydroxy group of 4-diphosphocytidyl-2C-methyl-D-erythritol.
  Evidence for the pathway: by sequence model

Pathway: isopentenyl diphosphate biosynthesis via DXP pathway (isoprenoid biosynthesis) in Bifidobacterium adolescentis (strain ATCC 15703 / DSM 20083 / NCTC 11814 / E194a).
